Thomas2014 - The effect of aspirin resistance on platelet metabolism (constraint-based modelling) (BioModels MODEL1401290000): Starch and Sucrose Metabolism
Organism: an unnamed organism
6 reactions and 9 genes.

- Tyr-194 of apo-glycogenin protein (primer for glycogen synthesis) cytosol + 8 UDPglucose cytosol -> 8 H+ cytosol + 8 UDP cytosol + primed glycogenin (glycogenin-8[1,4-Glc]) cytosol in the cytosol. glycogenin self-glucosylation, encoded by 2992 and 8908 and 2997 and 2998.
- primed glycogenin (glycogenin-8[1,4-Glc]) cytosol + 3 UDPglucose cytosol -> glycogen, structure 1 (glycogenin-11[1,4-Glc]) cytosol + 3 UDP cytosol + 3 H+ cytosol in the cytosol. glycogen synthase (ggn -> glygn1), encoded by 2992 and 8908 and 2997 and 2998.
- glycogen, structure 1 (glycogenin-11[1,4-Glc]) cytosol -> glycogen, structure 2 (glycogenin-1,6-{7[1,4-Glc], 4[1,4-Glc]}) cytosol in the cytosol. 1,4-alpha-glucan branching enzyme (glygn1 -> glygn2), encoded by 2632.
- glycogen, structure 2 (glycogenin-1,6-{7[1,4-Glc], 4[1,4-Glc]}) cytosol + 3 Phosphate cytosol -> 3 D-Glucose 1-phosphate cytosol + phosphorylase-limit dextrin (glycogenin-1,6{4[1,4-Glc], 4[1,4-Glc]}) cytosol in the cytosol. glycogen phosphorylase (glygn2 -> dxtrn), encoded by 5834 or 5836 or 5837.
- H2O cytosol + phosphorylase-limit dextrin (glycogenin-1,6{4[1,4-Glc], 4[1,4-Glc]}) cytosol -> glycogen, structure 3 (glycogenin-7[1,4-Glc]) cytosol + D-Glucose cytosol in the cytosol. glycogen debranching enzyme, encoded by 178.
- glycogen, structure 3 (glycogenin-7[1,4-Glc]) cytosol + 7 H2O cytosol -> Tyr-194 of apo-glycogenin protein (primer for glycogen synthesis) cytosol + 7 D-Glucose cytosol in the cytosol. glycogen phosphorylase (amyls -> glc-D), encoded by 5834 or 5836 or 5837.